Protein complexes predicted from mass spectrometry experiments, hu.MAP 3.0, confidence level 5 of 6 (1 is the highest)
Organism: Homo sapiens

Complex 10352.1: CHCHD2P9, NRDC, RAB15, RPL39, PRPF38B, LUC7L
Complex 10353.1: PLA2G10, TDP2, G6PD, CASP2, SPIDR, ZSWIM7, SWSAP1
Complex 10354.1: FKBP2, GABRA3, TTC13, TMEM131, TMEM39A
Complex 10355.1: OR2A4, HPGD, EPHX2, PTK6, KCTD4, TPPP3, SLC6A14
Complex 10356.1: KDELR3, ARMH3, RTTN, SLC5A5, OPALIN
Complex 10357.1: NMB, INSL3, RNF123, PNPLA1, UBAC1, CDH23
Complex 10358.1: ATG14, WDFY1, MYLIP
Complex 10359.1: RIOK3, U2SURP, HTATSF1, KIF1C, NEMF, DNAJC8, RBM5, MFAP1, RBM6, RBM10, SF3A1, TTC33, PHF5A, CHERP, CCAR1, AGGF1, C19orf47, PRPF38A, PPIL4, PCNP, CCDC124, CCDC97, RBM17, TRIR, SKIC8, NSRP1, SCAF8
Complex 10360.1: GPAA1, LYPD3, THY1, TMC4, DNAJC22, PIGK, PIGS, ULBP2, PIGU
Complex 10361.1: ACVR1, BMPR2, LRRIQ1
Complex 10362.1: FGF3, TMED10, CTXN1, TMED1, GOLGB1, KIF14, TMED2, TMED4, ETNPPL, CDK5RAP3, TMED9, CHST8, BLZF1, GORASP2, TMED5, TMED7, TMED3, LIPG
Complex 10363.1: PLD2, DNAJA2, DNAJA1, AHR, ENDOG, RADX, TANGO6, SQOR
Complex 10364.1: PRRC2A, G3BP1, CAPRIN1, USP10
Complex 10365.1: OVOL2, IL17B, KLHL27
Complex 10366.1: AHCYL1, PIP4K2A, PIP4K2B, CHD9, PLCD3, PIP4K2C
Complex 10367.1: PRMT3, APLP2, PDCD2L, ZNF277
Complex 10368.1: ZFP36L2, LPIN1, LPIN3
Complex 10369.1: FGF17, ANKRD17, ANKHD1
Complex 10370.1: GADD45G, DUSP4, MAP3K4
Complex 10371.1: RAB19, ATG12, NR4A1, RAB33A, ATG16L1, TECPR1, ATG16L2, ATRIP, RAB33B, ATG5
Complex 10372.1: RBM11, DDX42, IFI27L1, SLC4A1AP, ORC6
Complex 10373.1: WARS1, LINGO1, LMAN2L
Complex 10374.1: OR2A4, POR, CYB5R2, FCHSD1, RHCG, RNF115
Complex 10375.1: GATM, TM2D3, TMPRSS11E
Complex 10376.1: TSPAN14, TSPAN17, TM2D1
Complex 10377.1: SERPINC1, CALR3, Q9BXT5
Complex 10378.1: PRPF39, THRSP, MID1IP1, TRNAU1AP
Complex 10379.1: RAB3A, VWA5B2, RAB3C
Complex 10380.1: ZNF616, TAF1C, TAF1A, RNF151, TAF1B, TAF1D
Complex 10381.1: KCNAB3, KCNA6, KCNAB2, KCNAB1, HDAC6
Complex 10382.1: MAPRE1, GAS2L2, MAPRE3, GNE
Complex 10383.1: LATS1, MYOM1, MYBPC1, PTPN21, TTN, AJUBA, MYOZ1, LATS2
Complex 10384.1: SYCE3, CAMSAP2, KIZ, SCLT1, KIFC3
Complex 10385.1: TAF4, ATXN7, TADA2A, SUPT3H, TADA3, TAF5L, SUPT7L, TAF1, TAF6, DR1, TAF10, ATXN7L3, TAF5, TAF13, TAF11, TAF7, TAF12, TAF9, TAF7L, ATXN7L2, TAF3, TAF2, TAF8, TADA2B, ZZZ3, SUPT20H, TAF4B, KAT2A, KAT2B, TADA1, SGF29, SPATA25, KAT14, TAF9B, ENY2, MBIP, ATXN7L1, YEATS2, USP22, TAF6L
Complex 10386.1: TSPAN7, CAPN12, PLD5, ENGASE, PITHD1
Complex 10387.1: MMUT, OXLD1, GRPEL2
Complex 10388.1: ZFY, NSD1, NHP2
Complex 10389.1: MTMR3, COA7, CHCHD5
Complex 10390.1: MROH6, PLEKHG7, TOMM5, LENG9, ARHGAP35
Complex 10391.1: OR2A4, POR, CYB5R2, TMEM40, RHCG, RNF115
